Hypothetical cellular model for Rhizobium Nod factor signal transduction in the host plant root hair
Pharmacological Evidence That Multiple Phospholipid Signaling Pathways Link Rhizobium Nodulation Factor Perception in Medicago truncatula Root Hairs to Intracellular Responses, Including Ca2+ Spiking and Specific ENOD Gene Expression. Dorothée Charron, et al. Plant Physiol. 2004 Nov;136(3):3582-3593. PMC527157, F2

Hypothetical cellular model for Rhizobium Nod factor signal transduction in the host plant root hair. In this model, we propose that phospholipid signaling provides the essential link between perception of exogenous Nod factors via a putative plasma membrane complex including LYK and NORK receptor-like kinases and well-characterized intracellular responses such as calcium spiking and specific gene (e.g. MtENOD11) transcription. Activation of PLD and PI-PLC by so far unknown mechanisms generates secondary messengers such as PA and IP3 from membrane lipids, which in turn either activate intracellular targets such as kinases/phosphatases or open store Ca2+ channels (see text for detailed description). Note that Ca2+ release from intracellular stores may involve more than one type of channel activity (). The precise target of the mastoparan agonist is currently unclear, and may involve either a heterotrimeric G protein (G) or an alternative membrane-associated protein such as PLD. The rapid opening of plasma membrane ion channels in response to Nod factor perception is believed to lie on a separate pathway leading to reorientation of root hair tip growth. With the exception of ion fluxes, all proposed hypothetical pathways (including those that may provide signaling cross-talk) are indicated by broken arrows. PM, Plasma membrane; MT, microtubular cytoskeleton.
